Complex: RNase H2 complex
Organism: Homo sapiens
Complex Portal accession: CPX-745
Also called: Ribonuclease H2 complex; RNase HII; Ribonuclease HII complex
Assembly: Heterotrimer

Specifically degrades the RNA species of RNA:DNA duplexes and removal of ribonucleotides misincorporated in genomic DNA, thus, preventing genomic instability and the accumulation of aberrant nucleic acid. Participates in DNA replication, possibly by mediating the removal of lagging-strand Okazaki fragment RNA primers during DNA replication.

Properties: The complex contains three protein subunits, all of which are required for activity although only subunit A has a catalytic domain. The core domains of the three subunits are linearly stacked. The B and C subunits form an intertwined dimer that adopts a triple-barrel fold with a central core of 14 beta-strands. The core domain of human RNASEH2A adopts a canonical RNase H2 fold and its C-terminus extends from the core catalytic domain and bridges the two auxiliary subunits . The auxiliary RNASEH2B and RNASEH2C subunits together with the C-terminal extension of RNASEH2A adopt an interwoven triple beta-barrel fold centered on the C-terminal half of RNASEH2C.

Gene Ontology: RNA-DNA hybrid ribonuclease activity (GO:0004523); mismatch repair (GO:0006298); ribonuclease H2 complex (GO:0032299); DNA/RNA hybrid binding (GO:0071667)

Components:
RNASEH2A (Ribonuclease H2 subunit A, UniProt O75792), 1 copy
RNASEH2B (Ribonuclease H2 subunit B, UniProt Q5TBB1), 1 copy
RNASEH2C (Ribonuclease H2 subunit C, UniProt Q8TDP1), 1 copy

Disease: Aicardi-Goutieres syndrome [ORPHA51]: an inherited, subacute encephalopathy characterised by the association of basal ganglia calcification, leukodystrophy and cerebrospinal fluid (CSF) lymphocytosis.
EC: 3.1.26.4
PDB structures: 3p56
hu.MAP: huMAP3_00460.1
Evidence: physical interaction evidence used in manual assertion (ECO:0000353); wwpdb:3puf
References: PMID 21177858